# FOXD4
Organism: Homo sapiens
Identifier: Q12950
Protein name: Forkhead box protein D4

Regulation collected from pathway and interaction resources:
1. E2F4 (Transcription factor E2F4) regulates transcription of FOXD4 [HTRIdb; PMID 17531812]

Intercellular roles and location: intracellular